BZLF1+UBC
Organism: Homo sapiens
Identifier: complex of P03206_P0CG48

Regulation collected from pathway and interaction resources:
ADRM1+PSMA1+PSMA2+PSMA3+PSMA4+PSMA5+PSMA6+PSMA7+PSMB1+PSMB2+PSMB3+PSMB4+PSMB5+PSMB6+PSMB7+PSMC1+PSMC2+PSMC3+PSMC4+PSMC5+PSMC6+PSMD1+PSMD11+PSMD12+PSMD13+PSMD14+PSMD2+PSMD3+PSMD4+PSMD6+PSMD7+PSMD8+SEM1 complex inhibits BZLF1+UBC [SIGNOR; PMID 15571818]